Regulon: SdhR regulon
Organism: Verminephrobacter eiseniae EF01-2
Source: RegPrecise 3
Regulator type: Transcription factor
Size: 9 genes in 3 operons
Method: comparative genomics reconstruction; positions are relative to the first gene's start codon
Biological process: Tricarboxylic acid cycle
Regulator family: GntR/Others
Regulator locus tag: Veis_4355
Regulog: SdhR - Comamonadaceae

Regulated operons:
- sdhR-sdhC-sdhD-sdhA-sdhB. Site: TCTTATGTCTTATATAAGATATGATC at -33 (score 7.2). Genes: sdhR (Veis_4355): Transcriptional regulator of TCA cycle, GntR family; sdhC (Veis_4354): Succinate dehydrogenase cytochrome b-556 subunit; sdhD (Veis_4353): Succinate dehydrogenase hydrophobic membrane anchor protein; sdhA (Veis_4352): Succinate dehydrogenase flavoprotein subunit (EC 1.3.99.1); sdhB (Veis_4351): Succinate dehydrogenase iron-sulfur protein (EC 1.3.99.1).
- mdh-Aave_2209-acnB. Site: GATCATATCTTATATAAGACATAAGA at -199 (score 7.2). Genes: mdh (Veis_4356): Malate dehydrogenase (EC 1.1.1.37); Aave_2209 (Veis_4357): hypothetical protein; acnB (Veis_4358): Aconitate hydratase (EC 4.2.1.3).
- aceA. Site: TTTCATCTCTTCTATAAGACATAAGA at -116 (score 6.4). Genes: aceA (Veis_3088): Isocitrate lyase (EC 4.1.3.1).
